Altered, Action Potential leads to Prolongation of QT interval
Key event relationship 3407, AOP-Wiki
Upstream event: Altered, Action Potential
Downstream event: Prolongation of QT interval

Part of:
- Inhibiton of L-Type Calcium Channels leading to heart failure via QT interval prolongation and Torsades de Pointes (TdP) (AOP 552)